KLK6-SERPINA3 complex
Homo sapiens, CORUM

Synonyms: Kallikrein 6-(alpha)1-antichymotrypsin complex
Disease: Human kallikrein 6 is partially complexed with alpha(1)-antichymotrypsin in milk and ascites fluid of ovarian cancer patients.
Cell line: breast milk and ascites fluid from ovarian cancer patients
Purification: affinity chromatography technology; molecular sieving
Reference: PMID 12709365

Subunits (2):
- KLK6 (kallikrein related peptidase 6): Kallikrein-6
- SERPINA3 (serpin family A member 3): Alpha-1-antichymotrypsin
